Type: complex
Organism: Homo sapiens

Targets:
- [this complex] up-regulates Protein_synthesis (phenotype). PMID 35489072
- [this complex] up-regulates the quantity of peptide (small molecule) by chemical modification. PMID 20025795

Regulator: 80S_cytosolic_ribosome
Identifier: SIGNOR-C455
Members: messenger RNA, 40S cytosolic small ribosomal subunit, 60S cytosolic large ribosomal subunit